hsa-miR-5581-5p
Homo sapiens, miRTarBase

Content: experimentally tested microRNA to target interactions; genes are those of the organism named

Weak evidence from HITS-CLIP, PMID 19536157 (18):
PLEKHM2, PTPRT, F2RL1, TTC33, SLC39A11, VTI1A, CDH5, THSD7A, MRPS15, FLVCR1, ARHGEF37, TNFRSF8, MBOAT2, STUM, ALDH5A1, ZFP36L1, DPYSL3, DNAAF9

Weak evidence from HITS-CLIP, PMID 23313552 (1):
- LMNB1 (lamin B1)

Weak evidence from HITS-CLIP, PMID 23824327 (38):
ATXN7L3, BARHL2, BIRC5, BPNT1, CHST6, ERGIC1, GATAD1, GRIN2B, H2AC12, IP6K1, LACTB, LATS1, LMX1B, LRRC27, LSAMP, LYPLA1, MGRN1, MIPOL1, MLXIP, MMAB, NPRL3, NWD1, PITPNM3, POLA2, POU3F2,
RAB19, RALY, SPINT3, SRARP, STXBP2, SUCLG2, SYNJ2BP, SYNPO2L, TAPBP, TNFRSF10A, USP14, ZBTB40, ZNF566

Weak evidence from HITS-CLIP, PMID 27418678 (3):
MATCAP1, NRG2, PHETA1

Weak evidence from PAR-CLIP, PMID 20371350 (2):
UBE3C, PAIP2

Weak evidence from PAR-CLIP, PMID 21572407 (3):
- MAPK1 (mitogen-activated protein kinase 1)
- PPP6R1 (protein phosphatase 6 regulatory subunit 1)
- SZRD1 (SUZ RNA binding domain containing 1)

Weak evidence from PAR-CLIP, PMID 22012620 (2):
- GPR180 (G protein-coupled receptor 180)
- PHF5A (PHD finger protein 5A)

Weak evidence from PAR-CLIP, PMID 22100165 (1):
SCRN1

Weak evidence from PAR-CLIP, PMID 22291592 (1):
- JMJD1C (jumonji domain containing 1C)

Weak evidence from PAR-CLIP, PMID 23446348 (3):
NEK8, QRFPR, VHL

Weak evidence from PAR-CLIP, PMID 23592263 (4):
- AUTS8 (Autism, susceptibility to, 8)
- TPM3 (tropomyosin 3)
- HES4 (hes family bHLH transcription factor 4)
- ARL5B (ARF like GTPase 5B)

Weak evidence from PAR-CLIP, PMID 24398324 (1):
TLK1

Weak evidence from PAR-CLIP, PMID 26701625 (3):
- HMGA1 (high mobility group AT-hook 1)
- LGALS3BP (galectin 3 binding protein)
- CARM1 (coactivator associated arginine methyltransferase 1)

Weak evidence from PAR-CLIP, PMID 27292025 (6):
RNF126, LSM4, TXNL4A, PROSER3, MDH2, METTL2B
